Reaction: 3-oxo-23,24-bisnorchol-4,17(20)-dien-22-oyl-CoA + a reduced two electron carrier = 3-oxochol-4-en-22-oyl-CoA + Acceptor
Not balanced or not checked.
Compounds:
- 3-oxo-23,24-bisnorchol-4,17(20)-dien-22-oyl-CoA (MNXM1363384; metacycM:CPD-13751), C43H60N7O18P3S, charge -4, SMILES C/C(C(=O)SCCNC(=O)CCNC(=O)[C@H](O)C(C)(C)COP(=O)([O-])OP(=O)([O-])OC[C@H]1O[C@@H](N2C=NC3=C2N=CN=C3N)[C@H](O)[C@@H]1OP(=O)([O-])[O-])=C1/CC[C@H]2[C@@H]3CCC4=CC(=O)CC[C@]4(C)[C@H]3CC[C@]12C
- a reduced two electron carrier (MNXM36; metacycM:Donor-H2), H4*, charge 0, SMILES [H][*]([H])([H])[H]
- 3-oxochol-4-en-22-oyl-CoA (MNXM6835; chebi:83792), C43H62N7O18P3S, charge -4, SMILES C[C@H](C(=O)SCCNC(=O)CCNC(=O)[C@H](O)C(C)(C)COP(=O)([O-])OP(=O)([O-])OC[C@H]1O[C@@H](N2C=NC3=C2N=CN=C3N)[C@H](O)[C@@H]1OP(=O)([O-])[O-])[C@H]1CC[C@H]2[C@@H]3CCC4=CC(=O)CC[C@]4(C)[C@H]3CC[C@]12C
- Acceptor (MNXM8975; keggC:C00028)

The same reaction in each source database:
- MetaCyc: 3-oxo-23,24-bisnorchol-4-en-22-oyl-CoA + an oxidized electron carrier => 3-oxo-23,24-bisnorchol-4,17(20)-dien-22-oyl-CoA + a reduced two electron carrier
- ModelSEED: Acceptor + 3-one-23,24-bisnorchol-4-en-22-yl-CoA = 3-oxo-23,24-bisnorchol-4,17(20)-dien-22-oyl-CoA + Donor-H2

Names: 3-oxo-23,24-bisnorchol-4-en-22-oyl-CoA 17(20)-dehydrogenase; RXN-12743.c
EC numbers: 1.3.99; 1.3.99.-
Source identifiers: MetaCyc RXN-12743, ModelSEED rxn23146
MetaNetX MNXR117728
